# NR3
Organism: Homo sapiens
Source: UniProt family, subfamily

Members (9):
AR, ESR1, ESR2, ESRRA, ESRRB, ESRRG, NR3C1, NR3C2, PGR